SERPINB1 (Homo sapiens): relations recorded in Comparative Toxicogenomics Database
This database curates links between chemicals and genes. Its gene-to-gene pairs are inferred by rule, often only because both genes are linked to the same chemical, so the cited papers may not show a direct effect.

SERPINB1 has its expression controlled by NOG [PMID 27188386]; NR1I2 [PMID 21127053].
SERPINB1 has its state changed by CRH [PMID 2831029, 8888355, 20570051, 25447644]; CYP11B1 [PMID 16054388, 19900470, 22172629, 25447644]; HSD11B1 [PMID 15877012, 16054388, 16751407, 22178014, 23264615, 25447644 and 1 more]; IL1B [PMID 12548226, 25447644]; NR3C1 [PMID 17716631, 25447644]; NR3C2 [PMID 16566900, 25447644]; OXT [PMID 16554389, 25447644]; POMC [PMID 2831029, 9881897, 16551645, 21332028, 21396343, 21466837 and 1 more]; TBX19 [PMID 16390921, 25447644].
SERPINB1 is affected by (-)-epigallocatechin 3-gallate [PMID 22079256]; 17beta-estradiol [PMID 22217510, 23019147, 25321415]; 2,3-dimethoxynaphthalene-1,4-dione [PMID 17547211]; 5-(N,N-hexamethylene)amiloride [PMID 25447644]; Arsenic Trioxide [PMID 15761015, 15894607, 20458559, 22521957]; Mercury [PMID 17547211]; N-nitrosodimethylamine [PMID 17547211]; acetylsalicylic acid [PMID 14976132]; all-trans-retinoic acid [PMID 15498508, 15894607, 16249480, 16569592, 17218384, 21934132 and 2 more]; antimony(0) [PMID 17547211]; aristolochic acid A [PMID 33212167]; belinostat [PMID 27188386]; benzo[a]pyrene [PMID 22316170, 26238291, 27901495]; benzo[a]pyrene diol epoxide I [PMID 19150397]; butan-1-ol [PMID 29432896]; cadmium atom [PMID 17547211]; cadmium dichloride [PMID 17547211]; caffeine [PMID 35688186]; calcitriol [PMID 15951637, 16002434, 16847355, 26485663]; chromium atom [PMID 17547211]; cortisol [PMID 25447644]; cosmetic [PMID 33325755]; coumestrol [PMID 19167446]; cyclosporin A [PMID 25562108]; dexamethasone [PMID 25447644].
SERPINB1 is affected by dexamethasone phosphate [PMID 25447644]; dicrotophos [PMID 28302478]; dipotassium bis[mu-tartrato(4-)]diantimonate(2-) trihydrate [PMID 17547211]; dorsomorphin [PMID 27188386]; doxorubicin [PMID 29803840]; flame retardant [PMID 33325755]; flavone [PMID 14750173]; formaldehyde [PMID 27664576]; hydrogen peroxide [PMID 20044591]; isobutanol [PMID 29432896]; ivermectin [PMID 32959892]; ketoconazole [PMID 26485663]; menadione [PMID 20044591]; mercury dibromide [PMID 26272509, 27188386]; methotrexate [PMID 21678067]; methylmercury chloride [PMID 23179753, 27188386, 28001369]; nickel atom [PMID 24768652, 25583101]; nickel dichloride [PMID 17547211, 24612858]; norethisterone acetate [PMID 22217510]; p-chloromercuribenzoic acid [PMID 26272509, 27188386]; perfluorooctanoic acid [PMID 33325755]; phenylmercury acetate [PMID 26272509, 27188386]; phytoestrogen [PMID 33325755]; plasticiser [PMID 33325755]; potassium chromate [PMID 22079256].
SERPINB1 is affected by potassium dichromate [PMID 17547211, 23718831]; quercetin [PMID 14750173, 21632981]; quinoline [PMID 18645022]; retinoid [PMID 28886987]; rifampicin [PMID 21127053]; silicon dioxide [PMID 25895662]; sodium arsenite [PMID 12727804, 29207610]; sulindac [PMID 11507085]; sunitinib [PMID 31533062]; tamibarotene [PMID 15498508]; tert-butyl hydroperoxide [PMID 15336504]; triamcinolone acetonide [PMID 25447644]; trichloroethene [PMID 19109764]; valproic acid [PMID 25979313, 26272509, 27188386].